Tetrahydrobiopterin in an organism that the file does not name
Subsystem of Published model iSS724, a genome-scale metabolic model of an organism that the file does not name. It holds 1 reaction.
The model file names no subsystems; reactions are grouped by the subsystem or pathway that their identifiers have in BiGG, VMH, KEGG or MetaCyc, so a group may be only a fragment of its pathway.

1. 6,7-dihydropteridine reduction
   DHBO + NADPH → NADP + THBO  (cytoplasm)